Reaction: UDP (MNXM1102128) + Cyanidin-3-O-(6''-O-malonyl-2''-O-glucuronyl)glucoside (MNXM1364620) = UDP-alpha-D-glucuronate (MNXM1104890) + cyanidin 3-O-(6-O-malonyl-beta-D-glucoside) (MNXM1368831)
Mass and charge balanced.
Compounds:
- UDP (MNXM1102128; chebi:58223), C9H11N2O12P2, charge -3, SMILES O=C1C=CN([C@@H]2O[C@H](COP(=O)([O-])OP(=O)([O-])[O-])[C@@H](O)[C@H]2O)C(=O)N1
- Cyanidin-3-O-(6''-O-malonyl-2''-O-glucuronyl)glucoside (MNXM1364620; chebi:80479), C30H31O20, charge 1, SMILES O=C(O)CC(=O)OC[C@H]1O[C@@H](OC2=CC3=C(O)C=C(O)C=C3[O+]=C2C2=CC(O)=C(O)C=C2)[C@H](O[C@@H]2O[C@H](C(=O)O)[C@@H](O)[C@H](O)[C@H]2O)[C@@H](O)[C@@H]1O
- UDP-alpha-D-glucuronate (MNXM1104890; chebi:58052), C15H19N2O18P2, charge -3, SMILES O=C1C=CN([C@@H]2O[C@H](COP(=O)([O-])OP(=O)([O-])O[C@H]3O[C@H](C(=O)[O-])[C@@H](O)[C@H](O)[C@H]3O)[C@@H](O)[C@H]2O)C(=O)N1
- cyanidin 3-O-(6-O-malonyl-beta-D-glucoside) (MNXM1368831; chebi:31442), C24H23O14, charge 1, SMILES O=C(O)CC(=O)OC[C@H]1O[C@@H](OC2=CC3=C(O)C=C(O)C=C3[O+]=C2C2=CC=C(O)C(O)=C2)[C@H](O)[C@@H](O)[C@@H]1O

The same reaction in each source database:
- KEGG: Cyanidin 3-O-(6-O-malonyl-beta-D-glucoside) + UDP-glucuronate <=> Cyanidin-3-O-(6''-O-malonyl-2''-O-glucuronyl)glucoside + UDP

Names: UDP-alpha-D-glucuronate:cyanidin-3-O-(6-O-malonyl-beta-D-glucoside) 2-O-beta-D-glucuronosyltransferase; cyanidin-3-O-glucoside 2''-O-glucuronosyltransferase
EC numbers: 2.4.1.254 (cyanidin-3-O-glucoside 2''-O-glucuronosyltransferase)
Source identifiers: KEGG R07932
MetaNetX MNXR196087
